RHEA:68060: a 14alpha-methyl steroid + reduced [NADPH--hemoprotein reductase] + O2 = a 14alpha-hydroxymethyl steroid + oxidized [NADPH--hemoprotein reductase] + H2O + H(+)

Left side:
- a 14alpha-methyl steroid [14α-methyl steroid]: CHEBI:138029; formula C20H33R, charge 0; SMILES *C1CC[C@@]2(C)C3CCC4CCCCC4(C)C3CCC12C
- reduced [NADPH--hemoprotein reductase]: GENERIC:11964; reactive part FMNH2 (CHEBI:57618)
- O2 [dioxygen]: CHEBI:15379; formula O2, charge 0; SMILES O=O
Right side:
- a 14alpha-hydroxymethyl steroid [14α-hydroxymethyl steroid]: CHEBI:176901; formula C20H33OR, charge 0; SMILES *C1CC[C@@]2(CO)C3CCC4CCCCC4(C)C3CCC12C
- oxidized [NADPH--hemoprotein reductase]: GENERIC:11965; reactive part FMN (CHEBI:58210)
- H2O [water]: CHEBI:15377; formula H2O, charge 0; SMILES O
- H(+) [hydron]: CHEBI:15378; formula H, charge 1; SMILES [H+]
Reaction SMILES (left to right): *C1CC[C@@]2(C)C3CCC4CCCCC4(C)C3CCC12C.CC1=C(C)C=C2C(=C1)NC1=C(NC(=O)NC1=O)N2C[C@H](O)[C@H](O)[C@H](O)COP(=O)([O-])[O-].O=O>>*C1CC[C@@]2(CO)C3CCC4CCCCC4(C)C3CCC12C.CC1=C(C)C=C2C(=C1)/N=C1/C(=O)[N-]C(=O)N=C1N2C[C@H](O)[C@H](O)[C@H](O)COP(=O)([O-])[O-].[H]O[H].[H+]
Status: approved, chemically balanced.
Cross-references: MetaCyc RXN-19828; KEGG R12119
Comment: RHEA:68060 part of RHEA:54028
General form of 3 reaction(s):
- 24,25-dihydrolanosterol + reduced [NADPH--hemoprotein reductase] + O2 = 32-hydroxy-24,25-dihydrolanosterol + oxidized [NADPH--hemoprotein reductase] + H2O + H(+) (RHEA:75079)
- lanosterol + reduced [NADPH--hemoprotein reductase] + O2 = 32-hydroxylanosterol + oxidized [NADPH--hemoprotein reductase] + H2O + H(+) (RHEA:75103)
- eburicol + reduced [NADPH--hemoprotein reductase] + O2 = 32-hydroxyeburicol + oxidized [NADPH--hemoprotein reductase] + H2O + H(+) (RHEA:75427)

Enzymes curated in Swiss-Prot (30 proteins, 26 organisms):
- Rattus norvegicus (Rat): Cyp51a1, Lanosterol 14-alpha demethylase (Q64654; physiological direction left-to-right; experimental; PMID:3782148)
- Saccharomyces cerevisiae (strain ATCC 204508 / S288c) (Baker's yeast): ERG11, Lanosterol 14-alpha demethylase CYP51 (P10614; physiological direction left-to-right; experimental; PMID:3543000)
- Aspergillus flavus (strain ATCC 200026 / FGSC A1120 / IAM 13836 / NRRL 3357 / JCM 12722 / SRRC 167): cyp51A, Sterol 14-alpha demethylase (B8N2C8; physiological direction left-to-right; by similarity); cyp51B, Sterol 14-alpha demethylase (B8NFL5; physiological direction left-to-right; by similarity); cyp51c, Sterol 14-alpha demethylase (B8NUK6; physiological direction left-to-right; by similarity)
- Aspergillus fumigatus (strain ATCC MYA-4609 / CBS 101355 / FGSC A1100 / Af293) (Neosartorya fumigata): cyp51B, Sterol 14-alpha demethylase cyp51B (E9QY26; physiological direction left-to-right; curator inference; PMID:26269599); cyp51A, Sterol 14-alpha demethylase cyp51A (Q4WNT5; physiological direction left-to-right; by similarity)
- Aspergillus nomiae NRRL (strain ATCC 15546 / NRRL 13137 / CBS 260.88 / M93): rstn2, Sterol 14-alpha demethylase rstn2 (A0A0L1JEW4; physiological direction left-to-right; by similarity)
- Aspergillus sclerotiorum: resB, Sterol 14-alpha demethylase resB (P0DXU9; physiological direction left-to-right; by similarity)
- Bos taurus (Bovine): CYP51A1, Lanosterol 14-alpha demethylase (Q4PJW3; physiological direction left-to-right; by similarity)
- Candida albicans (strain SC5314 / ATCC MYA-2876) (Yeast): ERG11, Lanosterol 14-alpha demethylase (P10613; physiological direction left-to-right; by similarity)
- Candida glabrata (strain ATCC 2001 / BCRC 20586 / JCM 3761 / NBRC 0622 / NRRL Y-65 / CBS 138) (Yeast) (Nakaseomyces glabratus): ERG11, Lanosterol 14-alpha demethylase (P50859; physiological direction left-to-right; by similarity)
- Candida tropicalis (Yeast): ERG11, Lanosterol 14-alpha demethylase (P14263; physiological direction left-to-right; by similarity)
- Cunninghamella elegans: CYP51, Lanosterol 14-alpha demethylase (Q9UVC3; physiological direction left-to-right; by similarity)
- Danio rerio (Zebrafish) (Brachydanio rerio): cyp51, Lanosterol 14-alpha demethylase (Q1JPY5; physiological direction left-to-right; curator inference; PMID:24361620)
- Dictyostelium discoideum (Social amoeba): cyp51, Probable lanosterol 14-alpha demethylase (Q1ZXH9; physiological direction left-to-right; by similarity)
- Eremothecium gossypii (strain ATCC 10895 / CBS 109.51 / FGSC 9923 / NRRL Y-1056) (Yeast) (Ashbya gossypii): ERG11, Lanosterol 14-alpha demethylase (Q759W0; physiological direction left-to-right; by similarity)
- Erysiphe necator (Grape powdery mildew) (Uncinula necator): CYP51, Eburicol 14-alpha-demethylase (O14442; physiological direction left-to-right; by similarity)
- Gibberella zeae (strain ATCC MYA-4620 / CBS 123657 / FGSC 9075 / NRRL 31084 / PH-1) (Wheat head blight fungus) (Fusarium graminearum): CYP51B, Sterol 14-alpha demethylase CYP51A (I1RBR4; physiological direction left-to-right; by similarity); CYP51A, Sterol 14-alpha demethylase CYP51A (I1RJR2; physiological direction left-to-right; by similarity)
- Homo sapiens (Human): CYP51A1, Lanosterol 14-alpha demethylase (Q16850; physiological direction left-to-right; by similarity)
- Macaca fascicularis (Crab-eating macaque) (Cynomolgus monkey): CYP51A1, Lanosterol 14-alpha demethylase (Q4R8S6; physiological direction left-to-right; by similarity)
- Mus musculus (Mouse): Cyp51a1, Lanosterol 14-alpha demethylase (Q8K0C4; physiological direction left-to-right; by similarity)
- Mycosarcoma maydis (Corn smut fungus) (Ustilago maydis): ERG11, Lanosterol 14-alpha demethylase (P49602; physiological direction left-to-right; by similarity)
- Penicillium italicum (Blue mold): CYP51, Eburicol 14-alpha-demethylase (Q12664; physiological direction left-to-right; by similarity)
- Pichia kudriavzevii (Yeast) (Issatchenkia orientalis): CYP51, Lanosterol 14-alpha demethylase (Q02315; physiological direction left-to-right; by similarity)
- Pongo abelii (Sumatran orangutan) (Pongo pygmaeus abelii): CYP51A1, Lanosterol 14-alpha demethylase (Q5RE72; physiological direction left-to-right; by similarity)
- Pyrenophora dematioidea (Helminthosporium dematioideum): ORF1, Sterol 14-alpha demethylase (P0DXV0; physiological direction left-to-right; by similarity)
- Schizosaccharomyces pombe (strain 972 / ATCC 24843) (Fission yeast): erg11, Lanosterol 14-alpha demethylase erg11 (Q09736; physiological direction left-to-right; by similarity)
- Sus scrofa (Pig): CYP51A1, Lanosterol 14-alpha demethylase (O46420; physiological direction left-to-right; by similarity)

Literature: PMID:16321980
